Glycine biosynthesis in Streptococcus gordonii (strain Challis / ATCC 35105 / BCRC 15272 / CH1 / DL1 / V288)

Class: Amino-acid biosynthesis

Sub-pathway: glycine from L-serine
Step 1 of 1: Serine hydroxymethyltransferase, gene glyA (SGO_1151), UniProt A8AXC8, EC 2.1.2.1
  (6R)-5,10-methylene-5,6,7,8-tetrahydrofolate + glycine + H2O = (6S)-5,6,7,8-tetrahydrofolate + L-serine [RHEA:15481]
  Cofactors: pyridoxal 5'-phosphate
  Location: Cytoplasm
  Function: Catalyzes the reversible interconversion of serine and glycine with tetrahydrofolate (THF) serving as the one-carbon carrier. This reaction serves as the major source of one-carbon groups required for the biosynthesis of purines, thymidylate, methionine, and other important biomolecules. Also exhibits THF-independent aldolase activity toward beta-hydroxyamino acids, producing glycine and aldehydes, via a retro-aldol mechanism.
  Evidence for the pathway: by sequence model
